A KEGG ortholog group

## Functional classification
KEGG Orthology (KO) > Brite Hierarchies > Protein families: metabolism > Peptidases and inhibitors
Peptidases and inhibitors > Cysteine peptidases > Family C2: calpain family

This ortholog is calpain-11.
KEGG ortholog K08580
Symbol: CAPN11
EC: 3.4.22.-

## Genes in model organisms
Homo sapiens (human): CAPN11
Mus musculus (house mouse): Capn11
Rattus norvegicus (rat): Capn11

## Cross-references
GO: 0004198

## References
Dear TN et al. CAPN11: A calpain with high mRNA levels in testis and located on chromosome 6. Genomics 59:243-7 (1999) doi:10.1006/geno.1999.5859
